Organism: Homo sapiens

Complexes listed under this subunit:
- [this subunit] x2, RIOX2 x2 [PDB; PDB:4bxf]

Subunit: RPL27A